Pathway figure: Working model of the Rsb phospho-regulatory pathway integrated with the truncated TCA cycle in Chlamydia
Paper: Structural and ligand binding analyses of the periplasmic sensor domain of RsbU in Chlamydia trachomatis supports role in TCA cycle regulation. Katelyn R. Soules, et al. Mol Microbiol. ;113(1):68-88. PMC7007330, F10

Caption: Alpha-ketoglutarate binding to the periplasmic domain of RsbU, as could be the case when an EB enters the host cell, leads to the activation of the phosphatase function of the cytoplasmic domain. RsbW then releases its target protein (black box), allowing for its normal function to be performed. That target protein then, either directly or indirectly, activates the chlamydial TCA cycle, allowing for alpha-ketoglutarate to be utilized. Chlamydia has been shown to be capable of creating its own ATP during mid-cycle using a truncated TCA cycle to generate electron-carrying molecules (i.e. NADH, FADH2) and a sodium pumping NADH:quinone oxidoreductase (Na+-NQR) (Liang,2018). As malate builds up in the periplasm, through the export by the SodTi protein (Weber, 1995), it acts as an inhibitor as the concentration of alpha-ketoglutarate is depleted. The inhibition of the RsbU protein or the depletion of alpha-ketoglutarate, potentially later in the developmental cycle, could lead to a slowing of the TCA cycle as the Chlamydia cells prepare to convert to the EB form.
